eluforsen
Homo sapiens, Comparative Toxicogenomics Database, MeSH C000708084

Eluforsen results in increased activity of protein:
- CFTR (PMID 31251792)

Effects on cell and tissue processes:
- [eluforsen results in increased activity of CFTR protein] which results in increased chloride transmembrane transport, in Pancreas, Cell Line, Tumor (PMID 31251792)
